MNXR119629: reaction in the MetaNetX namespace

Reaction: asperlicin C + 3 diphosphate + H(+) + 3 AMP + H2O = 2 anthranilate + 3 ATP + L-tryptophan
Mass and charge balanced.
Compounds:
- asperlicin C (MNXM1100885; chebi:90904), C25H18N4O2, charge 0, SMILES O=C1N[C@@H](CC2=CNC3=CC=CC=C23)C2=NC3=CC=CC=C3C(=O)N2C2=CC=CC=C12
- diphosphate (MNXM11; chebi:33019), HO7P2, charge -3, SMILES [H]OP(=O)([O-])OP(=O)([O-])[O-]
- H(+) (MNXM1; mnx:PROTON), H, charge 1, SMILES [H+]
- AMP (MNXM728294; chebi:456215), C10H12N5O7P, charge -2, SMILES NC1=NC=NC2=C1N=CN2[C@@H]1O[C@H](COP(=O)([O-])[O-])[C@@H](O)[C@H]1O
- H2O (WATER; mnx:WATER), H2O, charge 0, SMILES [H]O[H]
- anthranilate (MNXM188; chebi:16567), C7H6NO2, charge -1, SMILES NC1=C(C(=O)[O-])C=CC=C1
- ATP (MNXM3; chebi:30616), C10H12N5O13P3, charge -4, SMILES NC1=NC=NC2=C1N=CN2[C@@H]1O[C@H](COP(=O)([O-])OP(=O)([O-])OP(=O)([O-])[O-])[C@@H](O)[C@H]1O
- L-tryptophan (MNXM741553; chebi:57912), C11H12N2O2, charge 0, SMILES [NH3+][C@@H](CC1=CNC2=C1C=CC=C2)C(=O)[O-]
EC numbers: 6.3.2

The same reaction in each source database:
- MetaCyc RXN-15797: 2 anthranilate + L-tryptophan + 3 ATP => asperlicin C + 3 AMP + 3 diphosphate + H2O + H+
- ModelSEED rxn44463: 3 ATP + L-Tryptophan + 2 Anthranilate = H2O + 3 PPi + 3 AMP + 4 H+ + (7S)-7-(1H-Indol-3-ylmethyl)-6,7-dihydroquinazolino[3,2-a][1,4]benzodiazepine-5,13-dione
